Organisms with evidence: Chlamydomonas reinhardtii
Source: PlantCyc 17.0

Reactions in order:
1. 1-18:1-2-16:0-monogalactosyldiacylglycerol + dioxygen + 2 reduced ferredoxin [iron-sulfur] cluster + 2 H+ => 1-18:1-2-16:1-monogalactosyldiacylglycerol + 2 H2O + 2 oxidized ferredoxin [iron-sulfur] cluster (EC 1.14.19.42)
   enzyme: palmitate desaturase [Arabidopsis thaliana], gene not recorded; located in chloroplast. Note: This palmitate desaturase is highly substrate specific. It introduces a cis double bond to palmitate of palmitate-containing monogalactosyldiacylglycerol.
2. 1-18:1-2-16:1-monogalactosyldiacylglycerol + dioxygen + 2 reduced ferredoxin [iron-sulfur] cluster + 2 H+ => 1-18:1-2-16:2-monogalactosyldiacylglycerol + 2 H2O + 2 oxidized ferredoxin [iron-sulfur] cluster (EC 1.14.19.23)
   enzyme: ω-6 fatty acid desaturase [Arabidopsis thaliana], encoded by fad6 (AT4G30950); located in chloroplast; evidence: PMID 7846158, 10677432. Note: Chloroplast omega-6 desaturase is necessary for desaturating 16:1 and 18:1 fatty acids to 16:2 and 18:2 on all 16:1- or 18:1-containing chloroplast membrane lipids including phosphatidyl glycerol, monogalactosyldiacylglycerol, digalactosyldiaclyglycerol, and sulfoguinovosyldiacylglycerol. However the further desaturated products of phosphatidylglycerol are minor components of the chloroplast membrane lipid pool.
   enzyme: omega-6 fatty acid desaturase [Chlamydomonas reinhardtii], encoded by FAD6B (CHLREDRAFT_174831); evidence: PMID 17932292, 9498569. Note: Omega-6 fatty acid desaturase-like protein, protein similar to the DES6 described in AB007640 MapMan: 11.2.4 lipid metabolism.FA desaturation.omega 6 desaturase
   enzyme: omega-6 desaturase [Chlamydomonas reinhardtii], encoded by DES6 (CHLREDRAFT_56668); evidence: PMID 17932292, 9498569, 18545969. Note: DES6, omega-6-FAD, chloroplast isoform MapMan: 11.2.4 lipid metabolism.FA desaturation.omega 6 desaturase ProMEX peptides
3. 1-18:1-2-16:2-monogalactosyldiacylglycerol + dioxygen + 2 reduced ferredoxin [iron-sulfur] cluster + 2 H+ => 1-18:2-2-16:2-monogalactosyldiacylglycerol + 2 H2O + 2 oxidized ferredoxin [iron-sulfur] cluster (EC 1.14.19.23)
   enzyme: ω-6 fatty acid desaturase [Arabidopsis thaliana], encoded by fad6 (AT4G30950); located in chloroplast; evidence: PMID 7846158, 10677432. Note: Chloroplast omega-6 desaturase is necessary for desaturating 16:1 and 18:1 fatty acids to 16:2 and 18:2 on all 16:1- or 18:1-containing chloroplast membrane lipids including phosphatidyl glycerol, monogalactosyldiacylglycerol, digalactosyldiaclyglycerol, and sulfoguinovosyldiacylglycerol. However the further desaturated products of phosphatidylglycerol are minor components of the chloroplast membrane lipid pool.
   enzyme: omega-6 fatty acid desaturase [Chlamydomonas reinhardtii], encoded by FAD6B (CHLREDRAFT_174831); evidence: PMID 17932292, 9498569. Note: Omega-6 fatty acid desaturase-like protein, protein similar to the DES6 described in AB007640 MapMan: 11.2.4 lipid metabolism.FA desaturation.omega 6 desaturase
   enzyme: omega-6 desaturase [Chlamydomonas reinhardtii], encoded by DES6 (CHLREDRAFT_56668); evidence: PMID 17932292, 9498569, 18545969. Note: DES6, omega-6-FAD, chloroplast isoform MapMan: 11.2.4 lipid metabolism.FA desaturation.omega 6 desaturase ProMEX peptides
4. 1-18:2-2-16:2-monogalactosyldiacylglycerol + dioxygen + 2 reduced ferredoxin [iron-sulfur] cluster + 2 H+ => 1-18:3-2-16:2-monogalactosyldiacylglycerol + 2 H2O + 2 oxidized ferredoxin [iron-sulfur] cluster (EC 1.14.19.35)
   enzyme: ω-3 fatty acid desaturase [Arabidopsis thaliana], gene not recorded; located in chloroplast; evidence: PMID 8226956. Note: Chloroplast omega-3 desaturase desaturates 16:2 and 18:2 fatty acids to 16:3 and 18:3 on all 16:2- or 18:2-containing chloroplast membrane lipids including phosphatidylglycerol, monogalactosyldiacylglycerol, digalactosyldiaclyglycerol, and sulfoguinovosyldiacylglycerol. However, the further desaturated products of phosphatidylglycerol are minor composites of the chloroplast membrane lipid pool.
   enzyme: ω-3 fatty acid desaturase [Arabidopsis thaliana], gene not recorded; located in chloroplast; evidence: PMID 7846164. Note: Fad8-encoded fatty acid desaturase is functionally equivalent to fad7-encoded desaturase. The fad8 gene expression is low temperature induced.
5. 1-18:3-2-16:2-monogalactosyldiacylglycerol + dioxygen + 2 reduced ferredoxin [iron-sulfur] cluster + 2 H+ => 1-18:3-2-16:3-monogalactosyldiacylglycerol + 2 H2O + 2 oxidized ferredoxin [iron-sulfur] cluster (EC 1.14.19.35)
   enzyme: ω-3 fatty acid desaturase [Arabidopsis thaliana], gene not recorded; located in chloroplast; evidence: PMID 8226956. Note: Chloroplast omega-3 desaturase desaturates 16:2 and 18:2 fatty acids to 16:3 and 18:3 on all 16:2- or 18:2-containing chloroplast membrane lipids including phosphatidylglycerol, monogalactosyldiacylglycerol, digalactosyldiaclyglycerol, and sulfoguinovosyldiacylglycerol. However, the further desaturated products of phosphatidylglycerol are minor composites of the chloroplast membrane lipid pool.
   enzyme: ω-3 fatty acid desaturase [Arabidopsis thaliana], gene not recorded; located in chloroplast; evidence: PMID 7846164. Note: Fad8-encoded fatty acid desaturase is functionally equivalent to fad7-encoded desaturase. The fad8 gene expression is low temperature induced.
6. 1-18:1-2-16:1-monogalactosyldiacylglycerol + dioxygen + 2 reduced ferredoxin [iron-sulfur] cluster + 2 H+ => 1-18:2-2-16:1-monogalactosyldiacylglycerol + 2 H2O + 2 oxidized ferredoxin [iron-sulfur] cluster (EC 1.14.19.23)
   enzyme: ω-6 fatty acid desaturase [Arabidopsis thaliana], encoded by fad6 (AT4G30950); located in chloroplast; evidence: PMID 7846158, 10677432. Note: Chloroplast omega-6 desaturase is necessary for desaturating 16:1 and 18:1 fatty acids to 16:2 and 18:2 on all 16:1- or 18:1-containing chloroplast membrane lipids including phosphatidyl glycerol, monogalactosyldiacylglycerol, digalactosyldiaclyglycerol, and sulfoguinovosyldiacylglycerol. However the further desaturated products of phosphatidylglycerol are minor components of the chloroplast membrane lipid pool.
   enzyme: omega-6 fatty acid desaturase [Chlamydomonas reinhardtii], encoded by FAD6B (CHLREDRAFT_174831); evidence: PMID 17932292, 9498569. Note: Omega-6 fatty acid desaturase-like protein, protein similar to the DES6 described in AB007640 MapMan: 11.2.4 lipid metabolism.FA desaturation.omega 6 desaturase
   enzyme: omega-6 desaturase [Chlamydomonas reinhardtii], encoded by DES6 (CHLREDRAFT_56668); evidence: PMID 17932292, 9498569, 18545969. Note: DES6, omega-6-FAD, chloroplast isoform MapMan: 11.2.4 lipid metabolism.FA desaturation.omega 6 desaturase ProMEX peptides
   follows step 1
7. 1-18:2-2-16:1-monogalactosyldiacylglycerol + dioxygen + 2 reduced ferredoxin [iron-sulfur] cluster + 2 H+ => 1-18:2-2-16:2-monogalactosyldiacylglycerol + 2 H2O + 2 oxidized ferredoxin [iron-sulfur] cluster (EC 1.14.19.23)
   enzyme: ω-6 fatty acid desaturase [Arabidopsis thaliana], encoded by fad6 (AT4G30950); located in chloroplast; evidence: PMID 7846158, 10677432. Note: Chloroplast omega-6 desaturase is necessary for desaturating 16:1 and 18:1 fatty acids to 16:2 and 18:2 on all 16:1- or 18:1-containing chloroplast membrane lipids including phosphatidyl glycerol, monogalactosyldiacylglycerol, digalactosyldiaclyglycerol, and sulfoguinovosyldiacylglycerol. However the further desaturated products of phosphatidylglycerol are minor components of the chloroplast membrane lipid pool.
   enzyme: omega-6 desaturase [Chlamydomonas reinhardtii], encoded by DES6 (CHLREDRAFT_56668); evidence: PMID 17932292, 9498569, 18545969. Note: DES6, omega-6-FAD, chloroplast isoform MapMan: 11.2.4 lipid metabolism.FA desaturation.omega 6 desaturase ProMEX peptides
8. 1-18:2-2-16:2-monogalactosyldiacylglycerol + dioxygen + 2 reduced ferredoxin [iron-sulfur] cluster + 2 H+ => 1-18:2-2-16:3-monogalactosyldiacylglycerol + 2 H2O + 2 oxidized ferredoxin [iron-sulfur] cluster (EC 1.14.19.35)
   enzyme: ω-3 fatty acid desaturase [Arabidopsis thaliana], gene not recorded; located in chloroplast; evidence: PMID 8226956. Note: Chloroplast omega-3 desaturase desaturates 16:2 and 18:2 fatty acids to 16:3 and 18:3 on all 16:2- or 18:2-containing chloroplast membrane lipids including phosphatidylglycerol, monogalactosyldiacylglycerol, digalactosyldiaclyglycerol, and sulfoguinovosyldiacylglycerol. However, the further desaturated products of phosphatidylglycerol are minor composites of the chloroplast membrane lipid pool.
   enzyme: ω-3 fatty acid desaturase [Arabidopsis thaliana], gene not recorded; located in chloroplast; evidence: PMID 7846164. Note: Fad8-encoded fatty acid desaturase is functionally equivalent to fad7-encoded desaturase. The fad8 gene expression is low temperature induced.
   follows step 3
9. 1-18:2-2-16:3-monogalactosyldiacylglycerol + dioxygen + 2 reduced ferredoxin [iron-sulfur] cluster + 2 H+ => 1-18:3-2-16:3-monogalactosyldiacylglycerol + 2 H2O + 2 oxidized ferredoxin [iron-sulfur] cluster (EC 1.14.19.35)
   enzyme: ω-3 fatty acid desaturase [Arabidopsis thaliana], gene not recorded; located in chloroplast; evidence: PMID 8226956. Note: Chloroplast omega-3 desaturase desaturates 16:2 and 18:2 fatty acids to 16:3 and 18:3 on all 16:2- or 18:2-containing chloroplast membrane lipids including phosphatidylglycerol, monogalactosyldiacylglycerol, digalactosyldiaclyglycerol, and sulfoguinovosyldiacylglycerol. However, the further desaturated products of phosphatidylglycerol are minor composites of the chloroplast membrane lipid pool.
   enzyme: ω-3 fatty acid desaturase [Arabidopsis thaliana], gene not recorded; located in chloroplast; evidence: PMID 7846164. Note: Fad8-encoded fatty acid desaturase is functionally equivalent to fad7-encoded desaturase. The fad8 gene expression is low temperature induced.
10. 1-18:3-2-16:3-monogalactosyldiacylglycerol => 2 H+ + 1-18:3-2-16:4-monogalactosyldiacylglycerol (EC 1.14.99)
   enzyme: Δ4 desaturase [Chlamydomonas reinhardtii], encoded by Δ4FAD; located in plastid; evidence: PMID 22562471. Note: The molecular function of this platidic Δ4 desaturase was deduced from lipid profiling of knock-down and overexpression lines. The protein sequence has an N-terminal cytochrome b5 domain. It also contains three histidine boxes. Both of these sequence features are however signatures of ER desaturases. The plastidic location was confirmed by using a GFP fusion construct.
   follows step 5
11. 1-16:0-2-18:1-diacylglycerol-trimethylhomoserine + a reduced two electron carrier + dioxygen => 1-16:0-2-18:2-diacylglycerol-trimethylhomoserine + an oxidized electron carrier + 2 H2O (EC 1.14.99)
   enzyme: Cre17.g711150.t1.2 [Chlamydomonas reinhardtii], encoded by Cre17.g711150; evidence: PMID 18545969. Note: The sequence of CrFad2 is significantly similar to known microsomal Δ12 desaturases. It contains the conserved three histidine boxes. The cDNA of CrFad2 was expressed in yeast. Fatty acid profile of the transformants showed an introduction of 18:2 in the culture and a corresponding decrease of 18:1, indicating a Δ12 desaturase activity.
12. 1-16:0-2-18:2-diacylglycerol-trimethylhomoserine + a reduced two electron carrier + dioxygen => 1-16:0-2-18:3-diacylglycerol-trimethylhomoserine + an oxidized electron carrier + 2 H2O (EC 1.14.99)
   enzyme: 182572 [Chlamydomonas reinhardtii], encoded by Cre10.g453600; evidence: PMID 16267098. Note: The Chlamydomonas Δ5 desaturase contains a cytochrome b5 domain at the N-terminal. Expressing the cDNA in yeast followed by feeding potential substrate fatty acids and subsequently examining the lipid profile indicated that it is a Δ5 desaturase. It acted specifically on 18:2Δ9,12 and 18:3Δ9,12,15 fatty acids, and had a preference for acyl chains of phosphatidylcholine in the transgenic yeast. Surprisingly, the heterologously expressed Chlamydomonas cDNA also had Δ7 desaturase activity, although the activity was 5-10 fold lower than its Δ5 desaturase activity.
13. 1-16:0-2-18:3-diacylglycerol-trimethylhomoserine + a reduced two electron carrier + dioxygen => 1-16:0-2-18:4-diacylglycerol-trimethylhomoserine + an oxidized electron carrier + 2 H2O (EC 1.14.99)
   no enzyme is linked to this step in the database
14. 1-18:0-2-18:1-phosphatidylethanolamine + a reduced two electron carrier + dioxygen => 1-18:0-2-18:2-phosphatidylethanolamine + an oxidized electron carrier + 2 H2O (EC 1.14.99)
   enzyme: Cre17.g711150.t1.2 [Chlamydomonas reinhardtii], encoded by Cre17.g711150; evidence: PMID 18545969. Note: The sequence of CrFad2 is significantly similar to known microsomal Δ12 desaturases. It contains the conserved three histidine boxes. The cDNA of CrFad2 was expressed in yeast. Fatty acid profile of the transformants showed an introduction of 18:2 in the culture and a corresponding decrease of 18:1, indicating a Δ12 desaturase activity.
15. 1-18:0-2-18:2-phosphatidylethanolamine + a reduced two electron carrier + dioxygen => 1-18:0-2-18:3-phosphatidylethanolamine + an oxidized electron carrier + 2 H2O (EC 1.14.99)
   enzyme: 182572 [Chlamydomonas reinhardtii], encoded by Cre10.g453600; evidence: PMID 16267098. Note: The Chlamydomonas Δ5 desaturase contains a cytochrome b5 domain at the N-terminal. Expressing the cDNA in yeast followed by feeding potential substrate fatty acids and subsequently examining the lipid profile indicated that it is a Δ5 desaturase. It acted specifically on 18:2Δ9,12 and 18:3Δ9,12,15 fatty acids, and had a preference for acyl chains of phosphatidylcholine in the transgenic yeast. Surprisingly, the heterologously expressed Chlamydomonas cDNA also had Δ7 desaturase activity, although the activity was 5-10 fold lower than its Δ5 desaturase activity.
16. 1-18:0-2-18:3-phosphatidylethanolamine + a reduced two electron carrier + dioxygen => 1-18:0-2-18:4-phosphatidylethanolamine + an oxidized electron carrier + 2 H2O (EC 1.14.99)
   no enzyme is linked to this step in the database
17. 1-18:1-2-16:0-digalactosyldiacylglycerol + dioxygen + 2 reduced ferredoxin [iron-sulfur] cluster + 2 H+ => 1-18:2-2-16:0-digalactosyldiacylglycerol + 2 H2O + 2 oxidized ferredoxin [iron-sulfur] cluster (EC 1.14.19.23)
   enzyme: ω-6 fatty acid desaturase [Arabidopsis thaliana], encoded by fad6 (AT4G30950); located in chloroplast; evidence: PMID 7846158, 10677432. Note: Chloroplast omega-6 desaturase is necessary for desaturating 16:1 and 18:1 fatty acids to 16:2 and 18:2 on all 16:1- or 18:1-containing chloroplast membrane lipids including phosphatidyl glycerol, monogalactosyldiacylglycerol, digalactosyldiaclyglycerol, and sulfoguinovosyldiacylglycerol. However the further desaturated products of phosphatidylglycerol are minor components of the chloroplast membrane lipid pool.
   enzyme: omega-6 fatty acid desaturase [Chlamydomonas reinhardtii], encoded by FAD6B (CHLREDRAFT_174831); evidence: PMID 17932292, 9498569. Note: Omega-6 fatty acid desaturase-like protein, protein similar to the DES6 described in AB007640 MapMan: 11.2.4 lipid metabolism.FA desaturation.omega 6 desaturase
   enzyme: omega-6 desaturase [Chlamydomonas reinhardtii], encoded by DES6 (CHLREDRAFT_56668); evidence: PMID 17932292, 9498569, 18545969. Note: DES6, omega-6-FAD, chloroplast isoform MapMan: 11.2.4 lipid metabolism.FA desaturation.omega 6 desaturase ProMEX peptides
18. 1-18:2-2-16:0-digalactosyldiacylglycerol + dioxygen + a reduced two electron carrier => 1-18:3-2-16:0-digalactosyldiacylglycerol + 2 H2O + an oxidized electron carrier (EC 1.14.19.35)
   enzyme: ω-3 fatty acid desaturase [Arabidopsis thaliana], gene not recorded; located in chloroplast; evidence: PMID 8226956. Note: Chloroplast omega-3 desaturase desaturates 16:2 and 18:2 fatty acids to 16:3 and 18:3 on all 16:2- or 18:2-containing chloroplast membrane lipids including phosphatidylglycerol, monogalactosyldiacylglycerol, digalactosyldiaclyglycerol, and sulfoguinovosyldiacylglycerol. However, the further desaturated products of phosphatidylglycerol are minor composites of the chloroplast membrane lipid pool.
   enzyme: ω-3 fatty acid desaturase [Arabidopsis thaliana], gene not recorded; located in chloroplast; evidence: PMID 7846164. Note: Fad8-encoded fatty acid desaturase is functionally equivalent to fad7-encoded desaturase. The fad8 gene expression is low temperature induced.

Genes (6): fad6, FAD6B, DES6, Δ4FAD, Cre17.g711150, Cre10.g453600

The pathway described above is: glycerolipid acyl chain desaturation (Chlamydomonas)

Identifier: PWYIO2-1
Pathway class: Fatty Acid and Lipid Biosynthesis
Linked pathways: 1-16:0-2-18:1-diacylglycerol-trimethylhomoserine -> diacylglyceryl-N,N,N-trimethylhomoserine biosynthesis
References: PMID 22562471, 16267098

Summary:
The predominant fatty acids in Chlamydomonas membrane lipids are polyunsaturated, typically containing two to four double bonds. One of the most unusual aspects of the fatty acid composition of Chlamydomonas relative to seed plants is the presence of tetraene fatty acids, and the novel position of the double bonds in these fatty acid species. For example, coniferonic acid (CA, 18:4 Δ5,9,12,15) was found in extra-plastidic polar lipids including betaine lipids and phosphatidylethanolamine.16:4Δ4,7,10,13 was found to be a major acyl constituent of monogalactosyldiacylglycerol, the predominant lipid of chloroplast membrane. Similar to plants, the 18:0 desaturation (forming 18:1) occurs in the form of stearoyl-ACP. The rest of fatty acid desaturations occur on acyl chains that have been incorporated into glycerolipids. This pathway illustrates the biosynthesis of major polyunsaturated acyl chains found in Chlamydomonas glycerolipids.
